6-hydroxymethyl-dihydropterin diphosphate biosynthesis I

Organisms with evidence: Arabidopsis thaliana col, Escherichia coli K-12 substr. MG1655, Lactococcus lactis, Pisum sativum, Saccharomyces cerevisiae, Solanum lycopersicum, Spinacia oleracea
Source: MetaCyc

Identifier: PWY-6147
Pathway class: 6-Hydroxymethyl-Dihydropterin Diphosphate Biosynthesis
Part of: superpathway of tetrahydrofolate biosynthesis
Expected taxonomic range: Fungi; Viridiplantae; Bacteria
Key reactions: dihydroneopterin aldolase
References: PMID 12221287

Summary:
(2-amino-4-hydroxy-7,8-dihydropteridin-6-yl)methyl diphosphate (6-hydroxymethyl-dihydropterin diphosphate) is the pterin precursor for the biosynthesis of several important cofactors, including tetrahydropteroyl mono-L-glutamate, methanopterin and sarcinapterin. The compound is always synthesized from GTP, but the enzymes involve may differ among organisms.

This pathway, which is found in bacteria, fungi and plants, starts with GTP cyclohydrolase I, an enzyme that converts GTP into 7,8-dihydroneopterin 3'-triphosphate. The triphosphate motif is removed in a process that is still not completely understood, and the resulting 7,8-dihydroneopterin is converted to 6-hydroxymethyl-7,8-dihydropterin by dihydroneopterin aldolase (FolB).

In plants the pterin moiety is formed from GTP in the cytosol.

Reaction steps:
1. GTP + H2O => H+ + formate + 7,8-dihydroneopterin 3'-triphosphate (EC 3.5.4.16; GTP-CYCLOHYDRO-I-RXN)
   enzyme: GTP cyclohydrolase [Drosophila melanogaster], encoded by pu (CG9441); inhibited by Ca2+, Mn2+, Mg2+
   enzyme: GTP cyclohydrolase, gene not recorded (protein GTP cyclohydrolase I subunit)
   enzyme: GTP cyclohydrolase [Homo sapiens], encoded by GCH1 (P30793)
   enzyme: GTP cyclohydrolase, gene not recorded (protein GTP cyclohydrolase I subunit); inhibited by GTP (allosteric)
   enzyme: GTP cyclohydrolase I [Escherichia coli], encoded by folE (b2153); cofactors: Zn2+; activated by K+; inhibited by a tetrahydrobiopterin (allosteric), guanosine tetraphosphate (competitive), ADP (competitive), dTTP (competitive), UTP (competitive), phosphate (uncompetitive), dGTP (competitive), GDP (competitive), ATP (competitive); located in cytosol
   enzyme: GTP cyclohydrolase [Bacillus subtilis], encoded by folEA (BSU22780); located in cytosol
   enzyme: GTP cyclohydrolase I [Solanum lycopersicum], encoded by AY069920
   enzyme: GTP cyclohydrolase I [Arabidopsis thaliana], encoded by AF489530
2. 7,8-dihydroneopterin 3'-triphosphate + H2O => H+ + 7,8-dihydroneopterin 3'-phosphate + diphosphate (EC 3.6.1.67; H2NEOPTERINP3PYROPHOSPHOHYDRO-RXN)
   enzyme: dihydroneopterin triphosphate pyrophosphohydrolase [Lactococcus lactis], encoded by folQ (LL1156); activated by Mg2+ (allosteric)
   enzyme: dihydroneopterin triphosphate diphosphatase [Escherichia coli], encoded by nudB (b1865); cofactors: Mg2+; inhibited by diphosphate, dTTP, 7,8-dihydroneopterin 3'-phosphate; located in cytosol
   enzyme: dihydroneopterin triphosphate pyrophosphohydrolase [Arabidopsis thaliana], encoded by NUDT1 (At1g68760); located in cytosol
3. 7,8-dihydroneopterin 3'-phosphate + H2O => D-erythro-7,8-dihydroneopterin + phosphate (EC 3.6.1.-; DIHYDRONEOPTERIN-MONO-P-DEPHOS-RXN)
   no enzyme is linked to this step in the database
4. D-erythro-7,8-dihydroneopterin => glycolaldehyde + 6-(hydroxymethyl)-7,8-dihydropterin (EC 4.1.2.25; H2NEOPTERINALDOL-RXN)
   enzyme: dihydroneopterin aldolase [Methanocaldococcus jannaschii], encoded by mptD (MJ0408); cofactors: Mg2+
   enzyme: dihydroneopterin aldolase, gene not recorded
   enzyme: 7,8-dihydroneopterin aldolase, gene not recorded
   enzyme: dihydroneopterin aldolase [Escherichia coli], encoded by folB (b3058); located in cytosol
   enzyme: dihydroneopterin aldolase [Chlamydia trachomatis], encoded by folB (CT_614)
   enzyme: dihydroneopterin aldolase [Solanum lycopersicum], encoded by AY422466; located in cytosol
   enzyme: dihydroneopterin aldolase [Arabidopsis thaliana], encoded by FOLB1; located in cytosol
5. 6-(hydroxymethyl)-7,8-dihydropterin + ATP => H+ + (7,8-dihydropterin-6-yl)methyl diphosphate + AMP (EC 2.7.6.3; H2PTERIDINEPYROPHOSPHOKIN-RXN)
   enzyme: ATP:2-amino-4-hydroxy-6-hydroxymethyl-7,8-dihydropteridine 6-diphosphotransferase, gene not recorded (protein HPPK/DHPS subunit); activated by Mg2+; inhibited by 7,8-dihydropteroate (competitive), EDTA
   enzyme: 2-amino-4-hydroxy-6-hydroxymethyldihydropteridine pyrophosphokinase [Chlamydia trachomatis], encoded by folKP (CT_613)
   enzyme: 2-amino-4-hydroxy-6-hydroxymethyldihydropteridine diphosphokinase [Escherichia coli], encoded by folK (b0142); cofactors: Mg2+; located in cytosol
   enzyme: 6-hydroxymethyl-7,8-dihydropterin pyrophosphokinase [Methanocaldococcus jannaschii], encoded by mptE (MJ1634); cofactors: Mg2+
   enzyme: 2-amino-4-hydroxy-6-hydroxymethyldihydropteridine diphosphokinase [Pisum sativum], encoded by HPPK/DHPS

Genes (17): pu, GCH1, folE, folEA, AY069920, AF489530, folQ, nudB, NUDT1, mptD, folB, AY422466, FOLB1, folKP, folK, mptE, HPPK/DHPS
